Participants:
- sulfate (inside): CHEBI:16189; formula O4S, charge -2; SMILES O=S(=O)([O-])[O-]
- sulfate (outside): CHEBI:16189; formula O4S, charge -2; SMILES O=S(=O)([O-])[O-]
Reaction SMILES (left to right): O=S(=O)([O-])[O-]>>O=S(=O)([O-])[O-]
Status: approved, transport across a membrane, chemically balanced.

Enzymes curated in Swiss-Prot (13 proteins, 8 organisms):
- Homo sapiens (Human): SLC25A14, Brain mitochondrial carrier protein 1 (O95258; experimental; PMID:31356773); SLC25A30, Kidney mitochondrial carrier protein 1 (Q5SVS4; experimental; PMID:31356773); SLC26A7, Anion exchange transporter (Q8TE54; experimental; PMID:11834742)
- Mus musculus (Mouse): Slc26a6, Solute carrier family 26 member 6 (Q8CIW6; physiological direction right-to-left; experimental; PMID:12217875); Slc26a7, Anion exchange transporter (Q8R2Z3; experimental; PMID:15591059); Slc25a30, Kidney mitochondrial carrier protein 1 (Q9CR58; by similarity); Slc25a14, Brain mitochondrial carrier protein 1 (Q9Z2B2; by similarity)
- Macaca fascicularis (Crab-eating macaque) (Cynomolgus monkey): SLC25A30, Kidney mitochondrial carrier protein 1 (Q8HXE3; by similarity)
- Oryctolagus cuniculus (Rabbit): SLC26A7, Anion exchange transporter (Q8HY59; by similarity)
- Pongo abelii (Sumatran orangutan) (Pongo pygmaeus abelii): SLC26A7, Anion exchange transporter (Q5RAL2; by similarity)
- Rattus norvegicus (Rat): Slc25a30, Kidney mitochondrial carrier protein 1 (Q5PQM9; by similarity)
- Xenopus laevis (African clawed frog): slc25a30, Kidney mitochondrial carrier protein 1 (Q6GQ22; by similarity)
- Xenopus tropicalis (Western clawed frog) (Silurana tropicalis): slc25a30, Kidney mitochondrial carrier protein 1 (Q5XGI1; by similarity)

Literature: PMID:15591059, PMID:11834742

These participants make up RHEA:34983: sulfate(in) = sulfate(out)
Cross-references: Reactome R-HSA-8875871.2
